Regulator: GFI1 (growth factor independent 1 transcriptional repressor)
Species: Homo sapiens
Database: CollecTRI2
Regulator class: DNA-binding transcription factor
Content: signed links from curated resources and from text mining of abstracts (ExTRI2); counts in brackets are statements of an increase or a decrease

Activated targets (19):
- RUNX1 (RUNX family transcription factor 1): ExTRI2; PMID 30429596
- MMP8 (matrix metallopeptidase 8): ExTRI2 (2 up, 0 down); PMID 17244686
- MYB (MYB proto-oncogene, transcription factor): GEREDB; PMID 18504458
- MAPK1 (mitogen-activated protein kinase 1): ExTRI2, GEREDB (2 up, 0 down); PMID 11896586, 35819844
- IL2 (interleukin 2): ExTRI2; PMID 8441411
- ATOH1 (atonal bHLH transcription factor 1): ExTRI2 (2 up, 0 down); PMID 35551236, 36420143
- IL17F (interleukin 17F): CytReg; PMID 24141388
- NOTCH1 (notch receptor 1): ExTRI2; PMID 24068942
- NOTCH3 (notch receptor 3): ExTRI2 (2 up, 0 down); PMID 34980595
- IL5 (interleukin 5): ExTRI2, CytReg (2 up, 0 down); PMID 24141388, 18701459
- RASGRP1 (RAS guanyl releasing protein 1): ExTRI2, GEREDB (4 up, 0 down); PMID 20203268
- RASGRP2 (RAS guanyl releasing protein 2): ExTRI2; PMID 35819844
- PTPRC (protein tyrosine phosphatase receptor type C): ExTRI2; PMID 16819553, 27143377, 26085358
- TP53BP1 (tumor protein p53 binding protein 1): ExTRI2; PMID 33993920, 29651020
- RAG1 (recombination activating 1): ExTRI2, IntAct; PMID 22201127, 24068942
- MAPK3 (mitogen-activated protein kinase 3): GEREDB; PMID 11896586
- CEBPA (CCAAT enhancer binding protein alpha): ExTRI2; PMID 16888099, 31676828
- CDK2 (cyclin dependent kinase 2): ExTRI2; PMID 34025788
- FLT3 (fms related receptor tyrosine kinase 3): ExTRI2 (2 up, 0 down); PMID 24068942, 28894287

Repressed targets (67):
- BAK1 (BCL2 antagonist/killer 1): ExTRI2; PMID 8962093
- BAX (BCL2 associated X, apoptosis regulator): ExTRI2, HTRI, TRRUST, SIGNOR, NTNU Curated, DoRothEA_A (0 up, 19 down); PMID 17213822, 8962093, 23410974, 34025788, 30286780, 21732494, 24721355
- BBC3 (BCL2 binding component 3): ExTRI2; PMID 23410974
- BCL2 (BCL2 apoptosis regulator): ExTRI2 (0 up, 2 down); PMID 8962093, 18034420
- BIRC5 (baculoviral IAP repeat containing 5): NTNU Curated; PMID 17392340
- CASP3 (caspase 3): ExTRI2 (0 up, 2 down); PMID 31612364, 34025788
- CASP8 (caspase 8): ExTRI2; PMID 31612364
- CCN2 (cellular communication network factor 2): ExTRI2; PMID 27840243
- CDKN1A (cyclin dependent kinase inhibitor 1A): ExTRI2, TRRUST, NTNU Curated (0 up, 9 down); PMID 16287849, 20190815, 11896586, 24586582
- CDKN1B (cyclin dependent kinase inhibitor 1B): ExTRI2; PMID 12049724
- CDKN2B (cyclin dependent kinase inhibitor 2B): ExTRI2, NTNU Curated (0 up, 7 down); PMID 19164764, 24586582
- CEBPE (CCAAT enhancer binding protein epsilon): ExTRI2 (0 up, 4 down); PMID 16500901, 17244686
- CSF1 (colony stimulating factor 1): CytReg (0 up, 3 down); PMID 18328744
- CXCR4 (C-X-C motif chemokine receptor 4): ExTRI2, GEREDB (0 up, 5 down); PMID 17596540, 20043076
- CYP27B1 (cytochrome P450 family 27 subfamily B member 1): ExTRI2, TRRUST, SIGNOR (0 up, 9 down); PMID 15947108, 17207994
- DCTN6 (dynactin subunit 6): ExTRI2; PMID 12049724
- EGR1 (early growth response 1): ExTRI2 (0 up, 4 down); PMID 30679703
- EGR2 (early growth response 2): ExTRI2, SIGNOR (0 up, 7 down); PMID 16923394, 30679703
- ELANE (elastase, neutrophil expressed): ExTRI2, TRRUST (0 up, 5 down); PMID 18328744, 16888099, 20560965, 14530176, 17053055, 12778173, 19506020, 16500901
- ENTPD1 (ectonucleoside triphosphate diphosphohydrolase 1): ExTRI2, NTNU Curated (0 up, 3 down); PMID 22406269, 35730568
- EPOR (erythropoietin receptor): ExTRI2; PMID 25051963
- FBXW7 (F-box and WD repeat domain containing 7): ExTRI2; PMID 30197537
- FOS (Fos proto-oncogene, AP-1 transcription factor subunit): ExTRI2 (0 up, 4 down); PMID 30679703
- FOXO1 (forkhead box O1): ExTRI2 (0 up, 2 down); PMID 27994150, 37423893
- GATA1 (GATA binding protein 1): ExTRI2, GEREDB (1 up, 1 down); PMID 18504458, 25051963
- GFI1B (growth factor independent 1B transcriptional repressor): ExTRI2, HTRI, DoRothEA_A (1 up, 3 down); PMID 19522008, 15718298, 16177182, 9566867, 15280509
- GKN2 (gastrokine 2): ExTRI2; PMID 31289136
- HMGB1 (high mobility group box 1): ExTRI2; PMID 27840243
- HOXA9 (homeobox A9): ExTRI2 (1 up, 2 down); PMID 19346496, 23466061, 22932805
- ID1 (inhibitor of DNA binding 1): ExTRI2 (0 up, 2 down); PMID 27467586
- ID2 (inhibitor of DNA binding 2): ExTRI2, NTNU Curated (1 up, 9 down); PMID 20453161, 25051963, 31265489
- IFNG (interferon gamma): ExTRI2; PMID 18701459
- IL13 (interleukin 13): CytReg; PMID 24141388
- IL17A (interleukin 17A): ExTRI2, CytReg, GEREDB (2 up, 4 down); PMID 24141388, 19188499, 19505891
- IL1B (interleukin 1 beta): ExTRI2 (1 up, 2 down); PMID 25447538, 16402406
- IL6 (interleukin 6): ExTRI2 (1 up, 2 down); PMID 31612364, 16402406
- IL7R (interleukin 7 receptor): ExTRI2, GEREDB, NTNU Curated (1 up, 11 down); PMID 17375192, 18390712, 15308108, 22865857, 24068942, 19579270
- IL9 (interleukin 9): ExTRI2 (0 up, 4 down); PMID 36165199
- ITGAE (integrin subunit alpha E): ExTRI2; PMID 19188499
- KLF1 (KLF transcription factor 1): ExTRI2; PMID 25051963
- KLF2 (KLF transcription factor 2): ExTRI2; PMID 27994150, 12682108
- LCP1 (lymphocyte cytosolic protein 1): GEREDB; PMID 18504458
- MBP (myelin basic protein): ExTRI2, NTNU Curated (0 up, 7 down); PMID 22552881
- MCL1 (MCL1 apoptosis regulator, BCL2 family member): ExTRI2 (0 up, 2 down); PMID 22285998
- MEIS1 (Meis homeobox 1): ExTRI2 (1 up, 2 down); PMID 19346496, 23308270
- MYC (MYC proto-oncogene, bHLH transcription factor): ExTRI2, HTRI (5 up, 2 down); PMID 19522008, 33051558, 36976323, 26951200
- NEUROG3 (neurogenin 3): ExTRI2; PMID 16230531, 20599897
- NLRP3 (NLR family pyrin domain containing 3): ExTRI2 (0 up, 2 down); PMID 25447538, 35812087
- NT5E (5'-nucleotidase ecto): ExTRI2, NTNU Curated (0 up, 4 down); PMID 22406269, 33555624
- PBX1 (PBX homeobox 1): ExTRI2 (1 up, 2 down); PMID 19346496
- PMAIP1 (phorbol-12-myristate-13-acetate-induced protein 1): ExTRI2; PMID 23410974, 30286780
- RUNX2 (RUNX family transcription factor 2): ExTRI2, NTNU Curated (0 up, 6 down); PMID 22042697, 26749286, 28119431, 30008697
- S1PR1 (sphingosine-1-phosphate receptor 1): ExTRI2; PMID 37917689
- SERPINA1 (serpin family A member 1): ExTRI2; PMID 32630147
- SERPINA3 (serpin family A member 3): ExTRI2; PMID 32630147
- SGPP1 (sphingosine-1-phosphate phosphatase 1): ExTRI2; PMID 35159039
- SOCS1 (suppressor of cytokine signaling 1): ExTRI2, NTNU Curated (0 up, 12 down); PMID 20644166, 24018353, 34368875
- SPI1 (Spi-1 proto-oncogene): ExTRI2, GEREDB (1 up, 5 down); PMID 19818654, 20207529, 17244686, 17197705, 35030198
- SPP1 (secreted phosphoprotein 1): ExTRI2; PMID 27283242
- STAT3 (signal transducer and activator of transcription 3): ExTRI2 (1 up, 1 down); PMID 24721355, 26888095
- STAT5A (signal transducer and activator of transcription 5A): ExTRI2 (1 up, 1 down); PMID 22285998, 24018353
- STAT5B (signal transducer and activator of transcription 5B): ExTRI2; PMID 27634378, 22285998
- TNF (tumor necrosis factor): ExTRI2, NTNU Curated (0 up, 5 down); PMID 20547752, 31612364, 34408010, 16402406
- TNFRSF1A (TNF receptor superfamily member 1A): ExTRI2; PMID 31612364
- TP53 (tumor protein p53): ExTRI2; PMID 23528269, 31004086, 23410974
- TPSAB1 (tryptase alpha/beta 1): ExTRI2; PMID 24389484
- ZC3H12C (zinc finger CCCH-type containing 12C): ExTRI2; PMID 33157351

Targets with no sign in the literature, given a negative sign by the database's default rules (13):
- CDH1 (cadherin 1): ExTRI2; PMID 23350237
- EOMES (eomesodermin): ExTRI2; PMID 26749286
- GCK (glucokinase): ExTRI2; PMID 20413507
- GUCY1B1 (guanylate cyclase 1 soluble subunit beta 1): TRRUST; PMID 14504408
- HFE (homeostatic iron regulator): ExTRI2; PMID 9931446
- HMOX1 (heme oxygenase 1): ExTRI2; PMID 29494986
- IL23R (interleukin 23 receptor): ExTRI2; PMID 19188499
- NF1 (neurofibromin 1): TRRUST; PMID 14504408
- PRDM5 (PR/SET domain 5): ExTRI2; PMID 17636019
- RORC (RAR related orphan receptor C): ExTRI2; PMID 19188499
- SOCS3 (suppressor of cytokine signaling 3): ExTRI2; PMID 17375192
- SOX2 (SRY-box transcription factor 2): ExTRI2; PMID 25264928
- TBX21 (T-box transcription factor 21): ExTRI2; PMID 26749286
